a globoside Forssman (d18:1(4E)) + H2O = a globoside Gb4Cer (d18:1(4E)) + N-acetyl-alpha-D-galactosamine
Rhea reaction RHEA:86907

Left side:
- a globoside Forssman (d18:1(4E)) [N-acetyl-α-D-galactosaminyl-(1→3)-N-acetyl-β-D-galactosaminyl-(1→3)-α-D-galactosyl-(1→4)-β-D-galactosyl-(1→4)-β-D-glucosylceramide]: CHEBI:18056; formula C53H92N3O28R, charge 0; SMILES *C(=O)N[C@@H](CO[C@@H]1O[C@H](CO)[C@@H](O[C@@H]2O[C@H](CO)[C@H](O[C@H]3O[C@H](CO)[C@H](O)[C@H](O[C@@H]4O[C@H](CO)[C@H](O)[C@H](O[C@H]5O[C@H](CO)[C@H](O)[C@H](O)[C@H]5NC(C)=O)[C@H]4NC(C)=O)[C@H]3O)[C@H](O)[C@H]2O)[C@H](O)[C@H]1O)[C@H](O)/C=C/CCCCCCCCCCCCC
- H2O [water]: CHEBI:15377; formula H2O, charge 0; SMILES O
Right side:
- a globoside Gb4Cer (d18:1(4E)) [N-acetyl-β-D-galactosaminyl-(1→3)-α-D-galactosyl-(1→4)-β-D-galactosyl-(1→4)-β-D-glucosylceramide]: CHEBI:18259; formula C45H79N2O23R, charge 0; SMILES *C(=O)N[C@@H](CO[C@@H]1O[C@H](CO)[C@@H](O[C@@H]2O[C@H](CO)[C@H](O[C@H]3O[C@H](CO)[C@H](O)[C@H](O[C@@H]4O[C@H](CO)[C@H](O)[C@H](O)[C@H]4NC(C)=O)[C@H]3O)[C@H](O)[C@H]2O)[C@H](O)[C@H]1O)[C@H](O)/C=C/CCCCCCCCCCCCC
- N-acetyl-alpha-D-galactosamine [N-acetyl-α-D-galactosamine]: CHEBI:40356; formula C8H15NO6, charge 0; SMILES CC(=O)N[C@@H]1[C@@H](O)[C@@H](O)[C@@H](CO)O[C@@H]1O
Reaction SMILES (left to right): *C(=O)N[C@@H](CO[C@@H]1O[C@H](CO)[C@@H](O[C@@H]2O[C@H](CO)[C@H](O[C@H]3O[C@H](CO)[C@H](O)[C@H](O[C@@H]4O[C@H](CO)[C@H](O)[C@H](O[C@H]5O[C@H](CO)[C@H](O)[C@H](O)[C@H]5NC(C)=O)[C@H]4NC(C)=O)[C@H]3O)[C@H](O)[C@H]2O)[C@H](O)[C@H]1O)[C@H](O)/C=C/CCCCCCCCCCCCC.[H]O[H]>>*C(=O)N[C@@H](CO[C@@H]1O[C@H](CO)[C@@H](O[C@@H]2O[C@H](CO)[C@H](O[C@H]3O[C@H](CO)[C@H](O)[C@H](O[C@@H]4O[C@H](CO)[C@H](O)[C@H](O)[C@H]4NC(C)=O)[C@H]3O)[C@H](O)[C@H]2O)[C@H](O)[C@H]1O)[C@H](O)/C=C/CCCCCCCCCCCCC.CC(=O)N[C@@H]1[C@@H](O)[C@@H](O)[C@@H](CO)O[C@@H]1O
Status: preliminary, chemically balanced.
Comment: Inferred based on RHEA:48412
Specific form of: a globoside IV3GalNAc-Gb4Cer + H2O = a globoside Gb4Cer + N-acetyl-alpha-D-galactosamine (RHEA:48412)

Enzymes curated in Swiss-Prot (5 proteins, 5 organisms):
- Bos taurus (Bovine): NAGA, Alpha-N-acetylgalactosaminidase (Q58DH9; physiological direction left-to-right; by similarity)
- Gallus gallus (Chicken): NAGA, Alpha-N-acetylgalactosaminidase (Q90744; physiological direction left-to-right; by similarity)
- Homo sapiens (Human): NAGA, Alpha-N-acetylgalactosaminidase (P17050; physiological direction left-to-right; curator inference; PMID:1418679)
- Mus musculus (Mouse): Naga, Alpha-N-acetylgalactosaminidase (Q9QWR8; physiological direction left-to-right; by similarity)
- Rattus norvegicus (Rat): Naga, Alpha-N-acetylgalactosaminidase (Q66H12; physiological direction left-to-right; by similarity)
